# BC2903 regulon

Organism: Bacillus cereus ATCC 14579
Source: RegPrecise 3
Regulator type: Transcription factor
Size: 4 genes in 2 operons
Method: comparative genomics reconstruction; positions are relative to the first gene's start codon

Regulated operons:
Operon BC2903-lp_2743-lp_2744
  Site: TATGGTTAATTACATAAGTAATGAACCTAT at -228 (score 7)
  BC2903: Transcriptional regulator, GntR family
  lp_2743 (BC2902): ABC-type multidrug transport system, ATPase component
  lp_2744 (BC2901): ABC-type multidrug transport system, permease component
Operon BC2903
  Site: TATGGTTAATTACATAAGTAATGAACCTAT at -50 (score 7)
  BC2903 (BC2904): Transcriptional regulator, GntR family

Biological process: Multidrug resistance; Multidrug efflux
Regulator family: GntR/Others
Regulator locus tag: BC2903, BC2904
Regulog: BC2903 - Bacillales
